Uridine + Orthophosphate = Uracil + D-Ribose 1-phosphate ( Pyrimidine Nucleotides and Nucleosides metabolism )
Source: INOH, through Pathway Commons. Organism: Homo sapiens.
Genes (1): UPP1
Small molecules (4): D-Ribose 1-phosphate; Orthophosphate; uracil; uridine
These relations were computed from reaction records, so a cited paper may support only one of the underlying steps. Where INOH names a whole class, such as kinases, every member is listed, tested or not.

Relations between its molecules:
- Each of D-Ribose 1-phosphate, uracil is consumed under control of UPP1.
- uridine is consumed under control of UPP1 [PMID 7488099, 9850074, 12849978, 19291308].
- D-Ribose 1-phosphate is used to produce uridine.
- uridine is used to produce D-Ribose 1-phosphate; uracil [PMID 7488099, 11278417, 12084455, 12849978, 19291308].
- uracil is used to produce uridine [PMID 7488099, 11278417, 12084455, 12849978, 19291308].
- UPP1 controls production of D-Ribose 1-phosphate, uridine; uracil [PMID 7488099, 9850074, 12849978, 19291308].
- D-Ribose 1-phosphate reacts with uracil.
- Orthophosphate reacts with uridine.